Quifenadine H1-Antihistamine Action (SMP0060743, PW061693)

Organism: Homo sapiens
Category: Metabolite Pathway / Drug Action

Steps:
1. Transport: Calcium [Endoplasmic Reticulum] => Calcium [Cytoplasm]; transporter: Inositol 1,4,5-trisphosphate receptor type 1 (ITPR1)
2. Histamine H1 receptor (Homo sapiens)_Gαq (Homo sapiens)_Guanosine diphosphate_Gβγ (Homo sapiens) (HRH1, GNAQ, GNB1, GNG2) => Histamine_Histamine H1 receptor (Homo sapiens) (HRH1) + Guanosine triphosphate_Gαq (Homo sapiens) (GNAQ) + Gβγ (GNB1, GNG2); in Cell Membrane
3. Water + phosphatidylinositol 4,5-bisphosphate => 1,2-diacyl-sn-glycerol + Inositol 1,4,5-trisphosphate; enzyme: 1-phosphatidylinositol 4,5-bisphosphate phosphodiesterase beta-1 (PLCB1); in Cell Membrane

Regulation:
[Guanosine triphosphate:Gαq] activates (+) Phospholipase C, beta 1
Histamine activates (+) [Histamine H1 receptor:Gαq:Guanosine diphosphate:Gβγ]
1,2-Diacyl-sn-glycerol activates (+) protein kinase C beta
Inositol 1,4,5-trisphosphate activates (+) Inositol 1,4,5-trisphosphate receptor type 1 (ITPR1)
protein kinase C beta activates (+) Nuclear factor NF-kappa-B p105 subunit (NFKB1)
Calcium activates (+) protein kinase C beta
Quifenadine inhibits (-) [Histamine:Histamine H1 receptor]

Linked pathways:
Mast Cells Release Histamine via Histamine

Proteins:
Gβ (GNB1, P62873); Protein kinase C beta type (PRKCB, P05771); Inositol 1,4,5-trisphosphate receptor type 1 (ITPR1, Q14643); Guanine nucleotide-binding protein G(q) subunit alpha (GNAQ, P50148); 1-phosphatidylinositol 4,5-bisphosphate phosphodiesterase beta-1 (PLCB1, Q9NQ66); Gγ (GNG2, P59768); Nuclear factor NF-kappa-B p105 subunit (NFKB1, P19838); Histamine H1 receptor (HRH1, P35367)

Metabolites:
1,2-diacyl-sn-glycerol; Calcium; Guanosine diphosphate; Guanosine triphosphate; Histamine; Inositol 1,4,5-trisphosphate; Quifenadine; Water; phosphatidylinositol 4,5-bisphosphate

Summary:
Quifenadine is a second-generation H1-antihistamine. H1-antihistamines interfere with the agonist action of histamine at the H1 receptor and are administered to attenuate inflammatory process in order to treat conditions such as allergic rhinitis, allergic conjunctivitis, and urticaria. Reducing the activity of the NF-κB immune response transcription factor through the phospholipase C and the phosphatidylinositol (PIP2) signalling pathways also decreases antigen presentation and the expression of pro-inflammatory cytokines, cell adhesion molecules, and chemotactic factors. Furthermore, lowering calcium ion concentration leads to increased mast cell stability which reduces further histamine release. First-generation antihistamines readily cross the blood-brain barrier and cause sedation and other adverse central nervous system (CNS) effects (e.g. nervousness and insomnia). Second-generation antihistamines are more selective for H1-receptors of the peripheral nervous system (PNS) and do not cross the blood-brain barrier. Consequently, these newer drugs elicit fewer adverse drug reactions.

References:
PMID 22035879, PMID 7913608, PMID 2174351, PMID 19487925, PMID 11118617, PMID 10760467, PMID 9628581, PMID 27108799, PMID 3095147, PMID 16710414, PMID 10833460, PMID 17974005